MNXR200879: reaction in the MetaNetX namespace

Reaction: (2S)-3-[(2S)-3,5-dioxo-4-[(2E,4R,6R,8E,10E,12E)-4,6,12-trimethyltetradeca-2,8,10,12-tetraenoyl]pyrrolidin-2-yl]-2-hydroxy-2-methylpropanoate (MNXM1129005) = sch 210972 (MNXM726629)
Mass and charge balanced.

The same reaction in each source database:
- Rhea 67268: (2S)-3-[(2S)-3,5-dioxo-4-[(2E,4R,6R,8E,10E,12E)-4,6,12-trimethyltetradeca-2,8,10,12-tetraenoyl]pyrrolidin-2-yl]-2-hydroxy-2-methylpropanoate = sch 210972
